MNXR184419: cis,cis-delta21,39-3-oxo-C58:2-[acyl-carrier protein] synthase

Reaction: a cis,cis-delta21,39-3-oxo-C58:2-[acp] + CO2 + ACP = Malonyl-acyl-carrierprotein- + a cis,cis-delta19-37-C56:2-[acp]
Not balanced or not checked.
Compounds:
- a cis,cis-delta21,39-3-oxo-C58:2-[acp] (MNXM11042; metacycM:cis-cis-D21-39-3-oxo-C58-2-ACPs), C72H133N3O10PS*2, charge -1, SMILES [*]N[C@@H](COP(=O)([O-])OCC(C)(C)[C@@H](O)C(=O)NCCC(=O)NCCSC(=O)CC(=O)CCCCCCCCCCCCCCCCC/C=C\CCCCCCCCCCCCCCCC/C=C\CCCCCCCCCCCCCCCCCC)C([*])=O
- CO2 (MNXM13; chebi:16526), CO2, charge 0, SMILES O=C=O
- ACP (MNXM740696; seedM:cpd11493)
- Malonyl-acyl-carrierprotein- (MNXM731940; seedM:cpd11492)
- a cis,cis-delta19-37-C56:2-[acp] (MNXM8431; metacycM:cis-cis-D19-37-C56-2-ACPs), C70H131N3O9PS*2, charge -1, SMILES [*]N[C@@H](COP(=O)([O-])OCC(C)(C)[C@@H](O)C(=O)NCCC(=O)NCCSC(=O)CCCCCCCCCCCCCCCCC/C=C\CCCCCCCCCCCCCCCC/C=C\CCCCCCCCCCCCCCCCCC)C([*])=O

The same reaction in each source database:
- ModelSEED rxn42101 (cis,cis-delta21,39-3-oxo-C58:2-[acyl-carrier protein] synthase): Malonyl-acyl-carrierprotein- + a cis,cis-delta19-37-C56:2-[acp] = CO2 + ACP + a cis,cis-delta21,39-3-oxo-C58:2-[acp]
